HES2: pathway-derived functional interactions
Reactome functional interaction network. Organism: Homo sapiens.

- HES2 is acted on by [expression control] ESR1.